RX (cpd11846) in ModelSEED biochemistry

formula R2, charge 0, mass 0.0; SMILES **

Synonyms: Organic halide; organic halide; organic halides; organohalogen compounds

KEGG C01322; MetaCyc RX; ChEBI 17792

Consumed in:
- GSH + RX <=> HX + R-S-Glutathione (rxn06401, EC 2.5.1.18)
- GSH + RX <=> H+ + Halide + S-Substituted-Glutathione (rxn19876, EC 2.5.1.18)
- GSH + RX <=> R-S-Glutathione + C01318 (rxn31674, EC 2.5.1.18)
- GSH + RX <=> H+ + Halide + R-S-Glutathione (rxn39402)
- GSH + RX <=> H+ + R-S-Glutathione + Sulfur-Acceptors (rxn49063)